Pathway figure: Appearance frequencies of genes in the mTOR signaling pathway
Paper: Appearance frequency modulated gene set enrichment testing. Jun Ma, et al. BMC Bioinformatics. 2011;12:81-81. PMC3213687, Figure 2
Candidate Homo sapiens genes, from OCR of the figure and alias matching: MTOR, RICTOR, HIF1A, EIF4B, RHEB, TSC2, EIF4E, BRAF

Caption: Appearance frequencies of genes in the mTOR signaling pathway. The appearance frequency of each gene in the mTOR signaling pathway is listed adjacent to the corresponding node in the map. Red color represents high appearance. Blue color represents low appearance. Notice that kinase genes (AKT) tend to have higher frequency compare with mTOR pathway specific genes (Raptor and Gβl).
